Pathway figure: Targeting the PI3K/AKT/mTOR Signaling Pathway in Lung Cancer: An Update Regarding Potential Drugs and Natural Products
Paper: Targeting the PI3K/AKT/mTOR Signaling Pathway in Lung Cancer: An Update Regarding Potential Drugs and Natural Products. Iksen, et al. Molecules. 2021 Jul;26(13):4100. PMC8271933, F1
Automatic matches of the figure's words to Homo sapiens gene names (unchecked): MDM2, BCL2, PTEN, XIAP, PDK1, TSC2, TSC1, RHEB

Caption: Summary of the phosphoinositide 3-kinase (PI3K)/protein kinase B (AKT)/mammalian target of rapamycin (mTOR) signaling pathway (created with BioRender.com). The PI3K pathway is activated when receptor tyrosine kinases (RTKs) or G protein-coupled receptors (GPCR) bind to growth factors and lead to AKT activation. Upon activation, AKT triggers the phosphorylation of mTOR, p70S6 kinase 1 (p70S6K) and eukaryotic translation factor 4E-binding protein 1 (4EBP1), resulting in the modulation of gene transcription related to cancer aggressiveness. AKT also stimulates cell death resistance by upregulating mouse double minute 2 homolog (MDM2) and prosurvival proteins such as Bcl2 and X-linked inhibitor of apoptosis protein (XIAP) and downregulating Forkhead box O3 (FOXO3) and proapoptotic proteins. mTORC2 phosphorylates AKT and induces actin reorganization, resulting in cell motility.
